BCBM inhibition by ononin

Ononin Inhibits Tumor Bone Metastasis and Osteoclastogenesis By Targeting Mitogen-Activated Protein Kinase Pathway in Breast Cancer. Kumar Ganesan, et al. Research (Wash D C). 2024 Dec 16;7(NA). PMC11648741, F10

Mechanism of BCBM inhibition by ononin. Ononin targets the ERK1/2/JNK/p38 pathway in TNBC cells, leading to the suppression of cancer cell proliferation, migration, invasion, and ultimately metastasis. In vivo, ononin inhibits TNBC BM by targeting this pathway

Automatic matches of the figure's words to Homo sapiens gene names (unchecked): CRK, MAPK14, MAPK1, AIMP2, GRAP2, AHSA1, POLDIP2, MAPK11, MAPK12, MAPK13, MAPK3, MAPK8, MAPK9, MAPK10
